gulose
Rattus norvegicus, Comparative Toxicogenomics Database, MeSH C057406

Effects on cell and tissue processes:
- [Plant Extracts affects metabolic process] which results in increased abundance of gulose, in Serum (PMID 34089294)
